References for The Zinc Oxide (ZnO) Nanoparticle (NP) (ZnO-NP) Drgu Carrier Family (TC 2.B.70)

Bathi, J.R., F. Moazeni, V.K.K. Upadhyayula, I. Chowdhury, S. Palchoudhury, G.E. Potts, and V. Gadhamshetty. (2021). Behavior of engineered nanoparticles in aquatic environmental samples: Current status and challenges. Sci Total Environ 793: 148560.
Dukhinova, M.S., A.Y. Prilepskii, A.A. Shtil, and V.V. Vinogradov. (2019). Metal Oxide Nanoparticles in Therapeutic Regulation of Macrophage Functions. Nanomaterials (Basel) 9:.
Ghamari, R., A. Ahmadikhah, M. Tohidfar, and M.R. Bakhtiarizadeh. (2022). RNA-Seq Analysis of Transcriptome Reveals the High Potential of ZnO Nanoparticles as a Nanofungicide. Front Plant Sci 13: 896283.
Hou, J., Y. Wu, X. Li, B. Wei, S. Li, and X. Wang. (2018). Toxic effects of different types of zinc oxide nanoparticles on algae, plants, invertebrates, vertebrates and microorganisms. Chemosphere 193: 852-860.
Liu, L., H. Nian, and T. Lian. (2022). Plants and rhizospheric environment: Affected by zinc oxide nanoparticles (ZnO NPs). A review. Plant Physiol. Biochem 185: 91-100.
Liu, N. and M. Tang. (2020). Toxic effects and involved molecular pathways of nanoparticles on cells and subcellular organelles. J Appl Toxicol 40: 16-36.
Mishra, P.K., H. Mishra, A. Ekielski, S. Talegaonkar, and B. Vaidya. (2017). Zinc oxide nanoparticles: a promising nanomaterial for biomedical applications. Drug Discov Today 22: 1825-1834.
Napi, M.L.M., S.M. Sultan, R. Ismail, K.W. How, and M.K. Ahmad. (2019). Electrochemical-Based Biosensors on Different Zinc Oxide Nanostructures: A Review. Materials (Basel) 12:.